# Homoserine/homoserine lactone efflux protein (rhtB, b3824, UniProt P0AG34)

Organism: Escherichia coli K-12 MG1655
Location: Cell membrane; Multi-pass membrane protein (Potential)
General function: Involved in amino acid transport
Specific function: Conducts the efflux of homoserine and homoserine lactone

## Metabolites
Homoserine lactone; Hydrogen ion; L-Homoserine

## Gene Ontology
Component: cell part; integral to membrane; intrinsic to membrane; membrane; membrane part
Process: amine transport; amino acid transport; establishment of localization; transport

## References
PMID 9278503, PMID 1379743, PMID 16738553, PMID 16397293, PMID 10386596